Transcription factor SP3 is an essential factor for expression of TNFA and Smac mimetic (SM) killing of cancer cells
Sp3-cificity of TNF-α expression promotes the Smac mimetic-mediated killing of cancer cells. Shawn T. Beug, et al. Mol Cell Oncol. 2019;6(4):1607456. PMC6548490, Figure 1

The transcription factor SP3 is an essential factor for expression of TNF-α and Smac mimetic (SM) killing of cancer cells. (a) In cancer cells, high expression of Specificity Protein 3 (SP3) cooperates with the classical (green arrows) or alternative (yellow arrows) Nuclear Factor kappa B (NF-κB) pathway to induce strong and sustained expression of TNF-α by binding to the respective DNA recognition sites, GC-boxes (for SP3) and NF-κB responsive elements (NREs). The classical NF-κB pathway is activated by the binding of TNF-α to its cognate receptor 1, TNF-R1, in a ubiquitinated-Receptor Interacting serine/threonine Kinase 1 (RIPK1) dependent manner, which causes a feed-forward loop of TNF-α expression. In addition, the alternative NF-κB pathway is activated through SM treatment, resulting in accumulation of the NF-κB inducing kinase, NIK, which also transcriptionally induce TNF-α expression. Both the classical and alternative NF-κB family members bind to the same NRE promoter elements. Since SM treatment results in RIPK1 no longer being ubiquitinated, RIPK1 is free to associate with a ripoptosome death complex upon TNF-α stimulation, and thereby leads to the death of cancer cells (red arrows). (b) The levels of SP3 in normal cells are lower, which leads to less overall production of TNF-α as a result of non-optimal NF-κB activity at the TNF-α promoter. As well, SMs do not induce the death of normal cells. (c) In SP3-deficient cancer cells targeted by specific small interfering RNAs, TNF-α is not produced since SP3 is absolutely required for TNF-α expression. Consequently, the cancer cells are not susceptible to SM-induced cell death.

Candidate Homo sapiens genes, from OCR of the figure and alias matching: RIPK1, SP3, NLK, TNF, NFKB1, NFKB2, REL, RELA, RELB
